SMAD4 (SMAD family member 4)
Homo sapiens, CollecTRI

Content: signed transcription factor to target gene interactions collected from curated and text-mined resources

Activated targets (125):
- AGR2 (anterior gradient 2, protein disulphide isomerase family member): ExTRI, NTNU curated; PMID 22945649
- AGTR1 (angiotensin II receptor type 1): GEREDB (sign from the factor's usual mode); PMID 17601799
- AHR (aryl hydrocarbon receptor): TFactS, TRRUST; PMID 11259615
- ALPI (alkaline phosphatase, intestinal): TFactS; PMID 17290010
- ANKRD1 (ankyrin repeat domain 1): TFactS; PMID 11139470
- APOC3 (apolipoprotein C3): ExTRI, GEREDB, NTNU curated, TFactS, TRRUST; PMID 10995777, 11229886, 16771709
- APP (amyloid beta precursor protein): ExTRI, NTNU curated; PMID 12099698, 15242331
- ATOH8 (atonal bHLH transcription factor 8): GEREDB; PMID 18539898
- BAMBI (BMP and activin membrane bound inhibitor): ExTRI, NTNU curated, TFactS, TRRUST; PMID 15240101
- BAX (BCL2 associated X, apoptosis regulator): GEREDB (sign from the factor's usual mode); PMID 15886208, 16603637, 18620728
- BBC3 (BCL2 binding component 3): ExTRI, NTNU curated (sign from the factor's usual mode); PMID 23243310
- BCL2 (BCL2 apoptosis regulator): ExTRI, NTNU curated, TRRUST; PMID 24739390
- BCL2L11 (BCL2 like 11): GEREDB; PMID 15886208
- BGLAP (bone gamma-carboxyglutamate protein): DoRothEA-A, HTRI, TFactS, TRRUST; PMID 11278818
- BMP4 (bone morphogenetic protein 4): GEREDB; PMID 20730570
- CCL2 (C-C motif chemokine ligand 2): ExTRI, NTNU curated (sign from the factor's usual mode); PMID 22048127
- CCL20 (C-C motif chemokine ligand 20): CytReg; PMID 25918170
- CCN1 (cellular communication network factor 1): TFactS; PMID 16616811
- CCN2 (cellular communication network factor 2): ExTRI, NTNU curated; PMID 11590167, 19385047
- CCND1 (cyclin D1): GEREDB, NTNU curated (sign from the factor's usual mode); PMID 18024957
- CCNG2 (cyclin G2): ExTRI, NTNU curated; PMID 21532621
- CD79A (CD79a molecule): ExTRI, NTNU curated; PMID 11385614
- CDH2 (cadherin 2): ExTRI, NTNU curated (sign from the factor's usual mode); PMID 21397841
- CDH3 (cadherin 3): GEREDB; PMID 15095268
- CDKN1A (cyclin dependent kinase inhibitor 1A): ExTRI, GEREDB, NTNU curated, TFactS, TRRUST; PMID 10415848, 10878024, 10962574, 11786386, 12429655, 24052079, 9307274, 9618481, 9865717
- CDKN2B (cyclin dependent kinase inhibitor 2B): ExTRI, NTNU curated, TRRUST; PMID 12429655, 19419955, 22710759
- CDX2 (caudal type homeobox 2): ExTRI, NTNU curated; PMID 18498120
- COL1A1 (collagen type I alpha 1 chain): GEREDB (sign from the factor's usual mode); PMID 12753287
- COL1A2 (collagen type I alpha 2 chain): ExTRI, NTNU curated; PMID 10797313, 10918613, 11007770, 16319104, 19641518, 22048127, 9886263
- COL7A1 (collagen type VII alpha 1 chain): TFactS, TRRUST; PMID 9582342, 9843964
- CREB1 (cAMP responsive element binding protein 1): GEREDB (sign from the factor's usual mode); PMID 17226765
- CSF1 (colony stimulating factor 1): ExTRI, NTNU curated; PMID 16707491
- CSN2 (casein beta): GEREDB, NTNU curated (sign from the factor's usual mode); PMID 18024957
- CXCL12 (C-X-C motif chemokine ligand 12): CytReg; PMID 25069965
- DAP (death associated protein): ExTRI, NTNU curated; PMID 11740493
- DLX3 (distal-less homeobox 3): GEREDB, TFactS; PMID 11788714
- DMP1 (dentin matrix acidic phosphoprotein 1): TFactS; PMID 12489180
- DSG4 (desmoglein 4): ExTRI, NTNU curated; PMID 18692037
- DSPP (dentin sialophosphoprotein): TFactS; PMID 12489180
- EIF4EBP1 (eukaryotic translation initiation factor 4E binding protein 1): ExTRI, GEREDB, NTNU curated; PMID 19834456
- EPO (erythropoietin): NTNU curated, TFactS, TRRUST; PMID 14741200
- ESR1 (estrogen receptor 1): GEREDB (sign from the factor's usual mode); PMID 15886208
- FABP2 (fatty acid binding protein 2): TFactS; PMID 17290010
- FBXO32 (F-box protein 32): TRRUST (sign from the factor's usual mode); PMID 20065949
- FN1 (fibronectin 1): ExTRI, GEREDB, NTNU curated; PMID 15525600, 17452626, 19516008
- FOXD3 (forkhead box D3): GEREDB; PMID 19544418
- FSCN1 (fascin actin-bundling protein 1): ExTRI, NTNU curated; PMID 24235142
- FSHB (follicle stimulating hormone subunit beta): ExTRI, GEREDB, NTNU curated, TFactS; PMID 12554780, 14764653, 15375186, 15707600, 18339718, 20371653
- FSTL3 (follistatin like 3): ExTRI, NTNU curated, TRRUST; PMID 11571638
- GADD45B (growth arrest and DNA damage inducible beta): ExTRI, GEREDB, NTNU curated; PMID 12933797, 14630914
- GAST (gastrin): ExTRI, GEREDB, NTNU curated, TFactS; PMID 15292219, 16139800
- GLI1 (GLI family zinc finger 1): TRRUST (sign from the factor's usual mode); PMID 24739390
- GSC (goosecoid homeobox): ExTRI, NTNU curated; PMID 9702197
- HAMP (hepcidin antimicrobial peptide): ExTRI, GEREDB, NTNU curated; PMID 16330325, 17187402
- HAVCR2 (hepatitis A virus cellular receptor 2): ExTRI, NTNU curated; PMID 23213314
- HGF (hepatocyte growth factor): ExTRI, NTNU curated; PMID 20852387
- HP (haptoglobin): TRRUST (sign from the factor's usual mode); PMID 11331273
- ID1 (inhibitor of DNA binding 1): ExTRI, NTNU curated; PMID 12296825, 19079362
- ID2 (inhibitor of DNA binding 2): ExTRI, GOA, NTNU curated; PMID 21330551
- ID3 (inhibitor of DNA binding 3): ExTRI, NTNU curated; PMID 18372118
- IFNG (interferon gamma): CytReg, ExTRI, NTNU curated (sign from the factor's usual mode); PMID 16713975
- IHH (Indian hedgehog signaling molecule): TFactS; PMID 14981086
- IL10 (interleukin 10): CytReg, ExTRI, NTNU curated; PMID 14557415, 21728174
- ITGB5 (integrin subunit beta 5): TFactS
- JUN (Jun proto-oncogene, AP-1 transcription factor subunit): ExTRI, NTNU curated, TFactS, TRRUST; PMID 10022869, 12374795
- LAMA3 (laminin subunit alpha 3): ExTRI, NTNU curated; PMID 18664273
- LAMB3 (laminin subunit beta 3): ExTRI, NTNU curated; PMID 18664273
- LAMC2 (laminin subunit gamma 2): ExTRI, NTNU curated; PMID 18664273
- LEP (leptin): GEREDB, NTNU curated; PMID 12524424
- MDM2 (MDM2 proto-oncogene): GEREDB (sign from the factor's usual mode); PMID 19955655
- MET (MET proto-oncogene, receptor tyrosine kinase): TFactS; PMID 15339794
- MMP1 (matrix metallopeptidase 1): ExTRI, NTNU curated (sign from the factor's usual mode); PMID 11502752
- MMP2 (matrix metallopeptidase 2): GEREDB (sign from the factor's usual mode); PMID 16146757
- MST1R (macrophage stimulating 1 receptor): ExTRI, NTNU curated (sign from the factor's usual mode); PMID 18310076
- MSTN (myostatin): GEREDB, NTNU curated; PMID 16885393
- MSX1 (msh homeobox 1): GEREDB; PMID 18334251
- MSX2 (msh homeobox 2): ExTRI, GEREDB, NTNU curated, Pavlidis2021, TFactS; PMID 10636910, 14551209, 18334251
- MUC2 (mucin 2, oligomeric mucus/gel-forming): ExTRI, NTNU curated; PMID 18498120
- MUC4 (mucin 4, cell surface associated): ExTRI, NTNU curated; PMID 15184872
- MUC5AC (mucin 5AC, oligomeric mucus/gel-forming): ExTRI, NTNU curated; PMID 14570593
- MYCN (MYCN proto-oncogene, bHLH transcription factor): ExTRI, NTNU curated (sign from the factor's usual mode); PMID 17585069
- MYF5 (myogenic factor 5): ExTRI, NTNU curated; PMID 21159776
- NKX2-1 (NK2 homeobox 1): ExTRI, NTNU curated (sign from the factor's usual mode); PMID 15264213
- NKX2-5 (NK2 homeobox 5): IntAct, TFactS; PMID 14662776, 19736317
- NOG (noggin): ExTRI, NTNU curated; PMID 20667911
- OLIG2 (oligodendrocyte transcription factor 2): ExTRI, NTNU curated (sign from the factor's usual mode); PMID 18682850
- PAK1 (p21 (RAC1) activated kinase 1): ExTRI, NTNU curated; PMID 22130069
- PAX3 (paired box 3): GEREDB; PMID 18334251
- PDGFB (platelet derived growth factor subunit B): ExTRI, NTNU curated; PMID 10828062
- POR (cytochrome p450 oxidoreductase): DoRothEA-A, ExTRI, HTRI, NTNU curated, TRRUST (sign from the factor's usual mode); PMID 21393444
- PPARG (peroxisome proliferator activated receptor gamma): ExTRI, NTNU curated, TFactS; PMID 12524424, 16580992, 21836474, 21926264
- PROM1 (prominin 1): NTNU curated (sign from the factor's usual mode); PMID 24625091
- PSMD9 (proteasome 26S subunit, non-ATPase 9): GEREDB; PMID 19782349
- PTEN (phosphatase and tensin homolog): ExTRI, NTNU curated (sign from the factor's usual mode); PMID 17638924
- PTHLH (parathyroid hormone like hormone): TFactS; PMID 11590145
- PTPRK (protein tyrosine phosphatase receptor type K): ExTRI, NTNU curated (sign from the factor's usual mode); PMID 19864455
- RGCC (regulator of cell cycle): ExTRI, NTNU curated (sign from the factor's usual mode); PMID 21613609
- RUNX1T1 (RUNX1 partner transcriptional co-repressor 1): ExTRI, NTNU curated, TRRUST; PMID 21540640
- SCNN1A (sodium channel epithelial 1 subunit alpha): ExTRI, NTNU curated; PMID 18045816
- SERPINE1 (serpin family E member 1): ExTRI, GEREDB, NTNU curated, TRRUST; PMID 10092624, 10636910, 12551947, 19752858, 9606191, 9765209, 9792626
- SIRT1 (sirtuin 1): ExTRI (sign from the factor's usual mode); PMID 23161884
- SLC6A1 (solute carrier family 6 member 1): ExTRI, NTNU curated (sign from the factor's usual mode); PMID 20237276
- SMAD7 (SMAD family member 7): DoRothEA-A, ExTRI, HTRI, IntAct, NTNU curated, TFactS, TRRUST; PMID 10559222, 10753944, 10823886, 10839991, 10843994, 10887185, 15128733, 15183844, 16442497, 19032343
- SNAI1 (snail family transcriptional repressor 1): ExTRI, GOA, NTNU curated; PMID 18618014, 18832382
- SOX9 (SRY-box transcription factor 9): GEREDB; PMID 18334251
- SP7 (Sp7 transcription factor): GEREDB; PMID 18703512
- SPP1 (secreted phosphoprotein 1): ExTRI, NTNU curated, TFactS; PMID 11042172, 21294585
- SSTR2 (somatostatin receptor 2): TFactS; PMID 11278805
- TAGLN (transgelin): TFactS; PMID 12582250
- TBX6 (T-box transcription factor 6): IntAct (sign from the factor's usual mode); PMID 19736317
- TGFB1 (transforming growth factor beta 1): ExTRI, NTNU curated, TRRUST; PMID 10843986, 10964912, 15647271, 21968601
- THBS1 (thrombospondin 1): ExTRI, GEREDB, NTNU curated; PMID 12622415, 18505344
- THBS2 (thrombospondin 2): GEREDB; PMID 15905080
- TIMP3 (TIMP metallopeptidase inhibitor 3): GEREDB, TFactS; PMID 18471442
- TNC (tenascin C): ExTRI, GEREDB, NTNU curated, TFactS, TRRUST; PMID 15001984
- TNFRSF11B (TNF receptor superfamily member 11b): TFactS; PMID 11451955
- TNFSF10 (TNF superfamily member 10): ExTRI, NTNU curated; PMID 18644981
- TNFSF13B (TNF superfamily member 13b): CytReg, ExTRI, NTNU curated; PMID 18334541
- TPM1 (tropomyosin 1): ExTRI, NTNU curated (sign from the factor's usual mode); PMID 19177011
- TPSAB1 (tryptase alpha/beta 1): GEREDB, TFactS; PMID 16730810
- TPSD1 (tryptase delta 1): ExTRI, NTNU curated; PMID 16730810
- TSHB (thyroid stimulating hormone subunit beta): ExTRI, NTNU curated (sign from the factor's usual mode); PMID 15345675
- UCP2 (uncoupling protein 2): TRRUST (sign from the factor's usual mode); PMID 21935467
- VIP (vasoactive intestinal peptide): TFactS; PMID 11259431
- ZFP36 (ZFP36 zinc finger CCCH-type): TFactS, TRRUST; PMID 12754205

Repressed targets (17):
- AR (androgen receptor): GEREDB; PMID 12226080
- BMP6 (bone morphogenetic protein 6): GOA; PMID 18539898
- BTRC (beta-transducin repeat containing E3 ubiquitin protein ligase): TRRUST; PMID 14988407
- CCL15 (C-C motif chemokine ligand 15): ExTRI, NTNU curated; PMID 23891973
- CDH1 (cadherin 1): ExTRI, NTNU curated, Pavlidis2021; PMID 17452626, 22775504, 24625091
- CLDN1 (claudin 1): ExTRI, GEREDB, NTNU curated, TFactS; PMID 17308096
- CLDN3 (claudin 3): GEREDB; PMID 19597490
- DACH1 (dachshund family transcription factor 1): TRRUST; PMID 14525983
- DPYSL2 (dihydropyrimidinase like 2): NTNU curated; PMID 20926379
- EGFR (epidermal growth factor receptor): ExTRI, NTNU curated; PMID 24625091
- MYC (MYC proto-oncogene, bHLH transcription factor): DoRothEA-A, ExTRI, NTNU curated, SIGNOR, TRRUST; PMID 11689553, 17132729
- OCLN (occludin): GEREDB; PMID 19597490
- SELENOP (selenoprotein P): NTNU curated, TFactS; PMID 11568450, 11733012
- SKIL (SKI like proto-oncogene): ExTRI, NTNU curated, TRRUST; PMID 22674574
- SPARC (secreted protein acidic and cysteine rich): GEREDB; PMID 15188399
- VEGFA (vascular endothelial growth factor A): ExTRI, GEREDB, NTNU curated; PMID 10944227, 12622415, 18505344, 20631490, 20797318, 23184087, 24625091
- XIAP (X-linked inhibitor of apoptosis): GEREDB; PMID 16603637
